Organism: Homo sapiens

Regulation collected from pathway and interaction resources:
CD52 (CAMPATH-1 antigen) acts on [this gene product] [CellPhoneDB, ICELLNET, LRdb, connectomeDB2020; PMID 23685786, 29997173]
ITK (Tyrosine-protein kinase ITK/TSK) activates [this gene product] [PhosphoNetworks, PhosphoSite, SIGNOR, Wang, iPTMnet, phosphoELM; PMID 11733002, 12163025]
ADGRA3 (Adhesion G protein-coupled receptor A3) acts on [this gene product] [Cellinker, Wojtowicz2020; PMID 32822567]
CD24 (Signal transducer CD24) acts on [this gene product] [CellTalkDB, ICELLNET, KEGG, iTALK; PMID 31367043]
CD300LB (CMRF35-like molecule 7) acts on [this gene product] [Cellinker, Wojtowicz2020; PMID 32822567]
CD33 (Myeloid cell surface antigen CD33) acts on [this gene product] [Cellinker, Wojtowicz2020; PMID 32822567]
CTLA4 (Cytotoxic T-lymphocyte protein 4) acts on [this gene product] [Cellinker, Wojtowicz2020; PMID 32822567]
FCAR (Immunoglobulin alpha Fc receptor) acts on [this gene product] [Cellinker, Wojtowicz2020; PMID 32822567]
HLA-B (HLA class I histocompatibility antigen, B alpha chain) acts on [this gene product] [Cellinker, Wojtowicz2020; PMID 32822567]
JAK3 (Tyrosine-protein kinase JAK3) activates [this gene product] [PhosphoSite, SIGNOR, Wang, iPTMnet, phosphoELM; PMID 11733002]
LCK (Tyrosine-protein kinase Lck) activates [this gene product] [PhosphoSite, SIGNOR, Wang, iPTMnet, phosphoELM; PMID 11733002]
LILRB2 (Leukocyte immunoglobulin-like receptor subfamily B member 2) acts on [this gene product] [Cellinker, Wojtowicz2020; PMID 32822567]
LRIT2 (Leucine-rich repeat, immunoglobulin-like domain and transmembrane domain-containing protein 2) acts on [this gene product] [Cellinker, Wojtowicz2020; PMID 32822567]
PDGFRB (Platelet-derived growth factor receptor beta) acts on [this gene product] [Cellinker, Wojtowicz2020; PMID 32822567]
PIGR (Polymeric immunoglobulin receptor) acts on [this gene product] [Cellinker, Wojtowicz2020; PMID 32822567]
PROCR (Endothelial protein C receptor) acts on [this gene product] [Cellinker, Wojtowicz2020; PMID 32822567]
PTPRM (Receptor-type tyrosine-protein phosphatase mu) acts on [this gene product] [Cellinker; PMID 32589946]
SIGLEC15 (Sialic acid-binding Ig-like lectin 15) acts on [this gene product] [Cellinker, Wojtowicz2020; PMID 32822567]
SIGLEC7 (Sialic acid-binding Ig-like lectin 7) acts on [this gene product] [Cellinker, Wojtowicz2020; PMID 32822567]
SIGLEC8 (Sialic acid-binding Ig-like lectin 8) acts on [this gene product] [Cellinker, Wojtowicz2020; PMID 32822567]
SIGLEC9 (Sialic acid-binding Ig-like lectin 9) acts on [this gene product] [Cellinker, Wojtowicz2020; PMID 32822567]
TNFRSF6B (Tumor necrosis factor receptor superfamily member 6B) acts on [this gene product] [Cellinker, Wojtowicz2020; PMID 32822567]
Signalling regulators without a cited paper, each activates [this gene product]: FYN [PhosphoSite, Wang, iPTMnet, phosphoELM]; SIRPB1 [KEGG]
Phosphorylation at Tyr597 by LCK [KEA, PhosphoSite, SIGNOR, phosphoELM; PMID 11733002]; JAK3 [KEA, PhosphoSite, SIGNOR, phosphoELM; PMID 11733002]; ITK [KEA, PhosphoNetworks, PhosphoSite, SIGNOR, phosphoELM; PMID 11733002]
Phosphorylation at Tyr667 by LCK [KEA, PhosphoSite, SIGNOR, phosphoELM; PMID 11733002]; JAK3 [KEA, PhosphoSite, SIGNOR, phosphoELM; PMID 11733002]; ITK [KEA, PhosphoNetworks, PhosphoSite, SIGNOR, phosphoELM; PMID 11733002]; FYN [PhosphoSite, phosphoELM]
Phosphorylation at Tyr691 by LCK [KEA, PhosphoSite, SIGNOR, phosphoELM; PMID 11733002]; JAK3 [KEA, PhosphoSite, SIGNOR, phosphoELM; PMID 11733002]

Intercellular roles and location: adhesion, cell adhesion, cell surface, cell surface ligand, extracellular, intracellular, ligand, plasma membrane, plasma membrane transmembrane, receptor, secreted, transmembrane, transmembrane predicted

Target: SIGLEC10
Identifier: Q96LC7
Protein name: Sialic acid-binding Ig-like lectin 10